Organism: Staphylococcaceae
Source: RegPrecise 3
Regulator type: RNA regulatory element
Genomes: Staphylococcus aureus subsp. aureus N315 (1 genes); Staphylococcus epidermidis ATCC 12228 (1 genes); Staphylococcus haemolyticus JCSC1435 (1 genes); Staphylococcus saprophyticus subsp. saprophyticus ATCC 15305 (1 genes); Staphylococcus carnosus subsp. carnosus TM300 (1 genes); Macrococcus caseolyticus JCSC5402 (1 genes); Staphylococcus capitis SK14 (1 genes)

Regulated gene orthologs, most conserved first:
- glmS (Glucosamine--fructose-6-phosphate aminotransferase [isomerizing] (EC 2.6.1.16)): 7 of 7 genomes (SA1959, SE1751, SH0880, SSP0729, Sca_1657, MCCL_0324, STACA0001_0856)

Regulog: glmS - Staphylococcaceae
Biological process: Amino sugar metabolism
Effector: Glucosamine-6-phosphate
Regulator family: RF00234
